Choline (part 24 of 28)
Mus musculus, Comparative Toxicogenomics Database, MeSH D002794

- [Methionine deficiency co-treated with Choline deficiency co-treated with Folic Acid deficiency] results in increased methylation of TAP2 gene (PMID 20938992)
- [Methionine deficiency co-treated with Choline deficiency co-treated with Folic Acid deficiency] results in decreased methylation of TAPBP gene (PMID 20938992)
- [Methionine deficiency co-treated with Choline deficiency co-treated with Folic Acid deficiency] results in decreased methylation of TAPT1 gene (PMID 20938992)
- [Methionine deficiency co-treated with Choline deficiency co-treated with Folic Acid deficiency] results in decreased expression of TARS3 mRNA (PMID 20938992)
- [Methionine deficiency co-treated with Choline deficiency co-treated with Folic Acid deficiency] results in increased expression of TBC1D1 mRNA (PMID 20938992)
- [Methionine deficiency co-treated with Choline deficiency co-treated with Folic Acid deficiency] results in decreased methylation of TBC1D10A gene (PMID 20938992)
- [Methionine deficiency co-treated with Choline deficiency co-treated with Folic Acid deficiency] results in decreased methylation of TBC1D12 gene (PMID 20938992)
- [Methionine deficiency co-treated with Choline deficiency co-treated with Folic Acid deficiency] results in increased methylation of TBC1D2 gene (PMID 20938992)
- [Methionine deficiency co-treated with Choline deficiency co-treated with Folic Acid deficiency] results in increased methylation of TBC1D24 gene (PMID 20938992)
- [Methionine deficiency co-treated with Choline deficiency co-treated with Folic Acid deficiency] results in increased expression of TBC1D31 mRNA (PMID 20938992)
- [Methionine deficiency co-treated with Choline deficiency co-treated with Folic Acid deficiency] results in increased methylation of TBC1D5 gene (PMID 20938992)
- [Methionine deficiency co-treated with Choline deficiency co-treated with Folic Acid deficiency] results in increased methylation of TBC1D9 gene (PMID 20938992)
- [Methionine deficiency co-treated with Choline deficiency co-treated with Folic Acid deficiency] results in increased methylation of TBCB gene (PMID 20938992)
- [Methionine deficiency co-treated with Choline deficiency co-treated with Folic Acid deficiency] results in increased methylation of TBCC gene (PMID 20938992)
- [Methionine deficiency co-treated with Choline deficiency co-treated with Folic Acid deficiency] results in increased expression of TBX1 mRNA (PMID 20938992)
- [Methionine deficiency co-treated with Choline deficiency co-treated with Folic Acid deficiency] results in increased methylation of TBX2 gene (PMID 20938992)
- [Methionine deficiency co-treated with Choline deficiency co-treated with Folic Acid deficiency] results in increased methylation of TBX20 gene (PMID 20938992)
- [Methionine deficiency co-treated with Choline deficiency co-treated with Folic Acid deficiency] results in increased expression of TBXAS1 mRNA (PMID 20938992)
- [Methionine deficiency co-treated with Choline deficiency co-treated with Folic Acid deficiency] results in decreased methylation of and results in increased expression of TCEA2 (PMID 20938992)
- [Methionine deficiency co-treated with Choline deficiency co-treated with Folic Acid deficiency] results in decreased methylation of TCEA2 gene (PMID 20938992)
- [Methionine deficiency co-treated with Choline deficiency co-treated with Folic Acid deficiency] results in increased expression of TCEA2 mRNA (PMID 20938992)
- [Methionine deficiency co-treated with Choline deficiency co-treated with Folic Acid deficiency] results in increased expression of TCEAL8 mRNA (PMID 20938992)
- [Methionine deficiency co-treated with Choline deficiency co-treated with Folic Acid deficiency] results in increased expression of TCEAL9 mRNA (PMID 20938992)
- [Methionine deficiency co-treated with Choline deficiency co-treated with Folic Acid deficiency] results in increased methylation of TCERG1 gene (PMID 20938992)
- [Methionine deficiency co-treated with Choline deficiency co-treated with Folic Acid deficiency] results in decreased methylation of and results in increased expression of TCF21 (PMID 20938992)
- [Methionine deficiency co-treated with Choline deficiency co-treated with Folic Acid deficiency] results in decreased methylation of TCF21 gene (PMID 20938992)
- [Methionine deficiency co-treated with Choline deficiency co-treated with Folic Acid deficiency] results in increased expression of TCF21 mRNA (PMID 20938992)
- [Methionine deficiency co-treated with Choline deficiency co-treated with Folic Acid deficiency] results in increased expression of TCF23 mRNA (PMID 20938992)
- [Methionine deficiency co-treated with Choline deficiency co-treated with Folic Acid deficiency] results in increased methylation of TCF7 gene (PMID 20938992)
- [Methionine deficiency co-treated with Choline deficiency co-treated with Folic Acid deficiency] results in decreased expression of TCF7L2 mRNA (PMID 20938992)
- [Methionine deficiency co-treated with Choline deficiency co-treated with Folic Acid deficiency] results in decreased methylation of TCF7L2 gene (PMID 20938992)
- [Methionine deficiency co-treated with Choline deficiency co-treated with Folic Acid deficiency] results in increased methylation of TCFAP2B gene (PMID 20938992)
- [Methionine deficiency co-treated with Choline deficiency co-treated with Folic Acid deficiency] results in decreased expression of TCP10C mRNA (PMID 20938992)
- [Methionine deficiency co-treated with Choline deficiency co-treated with Folic Acid deficiency] results in increased expression of TCP11L1 mRNA (PMID 20938992)
- [Methionine deficiency co-treated with Choline deficiency] results in increased expression of TDG mRNA (PMID 25690533)
- [Methionine deficiency co-treated with Choline deficiency] results in increased expression of TDG protein (PMID 25690533)
- [Methionine deficiency co-treated with Choline deficiency co-treated with Folic Acid deficiency] results in decreased methylation of TEAD1 gene (PMID 20938992)
- [Methionine deficiency co-treated with Choline deficiency co-treated with Folic Acid deficiency] results in decreased methylation of TEAD3 gene (PMID 20938992)
- [Methionine deficiency co-treated with Choline deficiency co-treated with Folic Acid deficiency] results in decreased methylation of TEF gene (PMID 20938992)
- [Methionine deficiency co-treated with Choline deficiency co-treated with Folic Acid deficiency] results in decreased expression of TENM3 mRNA (PMID 20938992)
- [Methionine deficiency co-treated with Choline deficiency co-treated with Folic Acid deficiency] results in increased methylation of TENM3 gene (PMID 20938992)
- [Methionine deficiency co-treated with Choline deficiency co-treated with Folic Acid deficiency] results in decreased methylation of and results in increased expression of TENM4 (PMID 20938992)
- [Methionine deficiency co-treated with Choline deficiency co-treated with Folic Acid deficiency] results in increased expression of TENM4 mRNA (PMID 20938992)
- [Methionine deficiency co-treated with Choline deficiency co-treated with Folic Acid deficiency] results in increased methylation of TENM4 gene (PMID 20938992)
- [Methionine deficiency co-treated with Choline deficiency co-treated with Folic Acid deficiency] results in increased expression of TERA mRNA (PMID 20938992)
- [Methionine deficiency co-treated with Choline deficiency co-treated with Folic Acid deficiency] results in decreased methylation of TERF2IP gene (PMID 20938992)
- [Methionine deficiency co-treated with Choline deficiency co-treated with Folic Acid deficiency] results in increased expression of TESC mRNA (PMID 20938992)
- [Methionine deficiency co-treated with Choline deficiency co-treated with Folic Acid deficiency] results in decreased expression of TESK2 mRNA (PMID 20938992)
- [Methionine deficiency co-treated with Choline deficiency co-treated with Folic Acid deficiency] results in decreased expression of TESMIN mRNA (PMID 20938992)
- [Methionine deficiency co-treated with Choline deficiency] results in increased expression of TET2 mRNA (PMID 25690533)
- [Methionine deficiency co-treated with Choline deficiency] results in increased expression of TET3 mRNA (PMID 25690533)
- [Methionine deficiency co-treated with Choline deficiency co-treated with Folic Acid deficiency] results in decreased methylation of TFAP2A gene (PMID 20938992)
- [Methionine deficiency co-treated with Choline deficiency co-treated with Folic Acid deficiency] results in decreased methylation of TFAP4 gene (PMID 20938992)
- [Methionine deficiency co-treated with Choline deficiency co-treated with Folic Acid deficiency] results in decreased expression of TFDP2 mRNA (PMID 20938992)
- [Methionine deficiency co-treated with Choline deficiency co-treated with Folic Acid deficiency] results in increased expression of TFEC mRNA (PMID 20938992)
- [Methionine deficiency co-treated with Choline deficiency co-treated with Folic Acid deficiency] results in decreased expression of TFF1 mRNA (PMID 20938992)
- [Methionine deficiency co-treated with Choline deficiency co-treated with Folic Acid deficiency] results in decreased methylation of TFRC gene (PMID 20938992)
- alisol A 24-acetate inhibits the reaction [[Choline deficiency co-treated with Methionine deficiency] results in increased expression of TGFB1 mRNA] (PMID 29883724)
- alisol A 24-acetate inhibits the reaction [[Choline deficiency co-treated with Methionine deficiency] results in increased expression of TGFB1 protein] (PMID 29883724)
- alisol A 24-acetate inhibits the reaction [[Methionine deficiency co-treated with Choline deficiency] results in increased expression of TGFB1 mRNA] (PMID 27773935)
- Bezafibrate inhibits the reaction [[Choline deficiency co-treated with Methionine deficiency] results in increased expression of TGFB1 mRNA] (PMID 18513333)
- caryophyllene inhibits the reaction [[Methionine deficiency co-treated with Choline deficiency] results in increased expression of TGFB1 mRNA] (PMID 29097836)
- Chenodeoxycholic Acid inhibits the reaction [alisol A 24-acetate inhibits the reaction [[Choline deficiency co-treated with Methionine deficiency] results in increased expression of TGFB1 mRNA]] (PMID 29883724)
- Chenodeoxycholic Acid inhibits the reaction [[Methionine deficiency co-treated with Choline deficiency] results in increased expression of TGFB1 mRNA] (PMID 27773935)
- [Choline deficiency co-treated with Methionine deficiency] results in increased expression of TGFB1 mRNA (PMID 18513333, 29883724)
- [Choline deficiency co-treated with Methionine deficiency] results in increased expression of TGFB1 protein (PMID 29883724)
- [Dietary Fats co-treated with Choline deficiency co-treated with Methionine deficiency] results in increased expression of TGFB1 mRNA (PMID 18991162)
- [Dietary Fats co-treated with Choline deficiency co-treated with Methionine deficiency] results in increased expression of TGFB1 protein (PMID 18991162)
- Fenofibrate inhibits the reaction [[Methionine deficiency co-treated with Choline deficiency] results in increased expression of TGFB1 mRNA] (PMID 19593819)
- fuzheng huayu inhibits the reaction [[Methionine deficiency co-treated with Choline deficiency] results in increased expression of TGFB1 mRNA] (PMID 38042390)
- [Methionine deficiency co-treated with Choline deficiency co-treated with Dietary Fats] results in increased expression of TGFB1 mRNA (PMID 31678261)
- [Methionine deficiency co-treated with Choline deficiency co-treated with Folic Acid deficiency] results in increased methylation of TGFB1 gene (PMID 20938992)
- [Methionine deficiency co-treated with Choline deficiency] results in increased expression of TGFB1 mRNA (PMID 19593819, 27773935, 27984176)
- [Methionine deficiency co-treated with Choline deficiency] results in increased expression of TGFB1 protein (PMID 30745416)
- olaparib inhibits the reaction [[Methionine deficiency co-treated with Choline deficiency] results in increased expression of TGFB1 mRNA] (PMID 27984176)
- Rosiglitazone inhibits the reaction [[Dietary Fats co-treated with Choline deficiency co-treated with Methionine deficiency] results in increased expression of TGFB1 mRNA] (PMID 18991162)
- Rosiglitazone inhibits the reaction [[Dietary Fats co-treated with Choline deficiency co-treated with Methionine deficiency] results in increased expression of TGFB1 protein] (PMID 18991162)
- Smoke affects the reaction [[Methionine deficiency co-treated with Choline deficiency co-treated with Dietary Fats] results in increased expression of TGFB1 mRNA] (PMID 31678261)
- tianhuang inhibits the reaction [[Methionine deficiency co-treated with Choline deficiency] results in increased expression of TGFB1 mRNA] (PMID 38042390)
- [Methionine deficiency co-treated with Choline deficiency co-treated with Folic Acid deficiency] results in increased expression of TGFB1I1 mRNA (PMID 20938992)
- [Methionine deficiency co-treated with Choline deficiency] results in increased expression of TGFB2 mRNA (PMID 22915297)
- Quercetin inhibits the reaction [[Methionine deficiency co-treated with Choline deficiency] results in increased expression of TGFB2 mRNA] (PMID 22915297)
- [Methionine deficiency co-treated with Choline deficiency co-treated with Folic Acid deficiency] results in increased expression of TGFB3 mRNA (PMID 20938992)
- [Methionine deficiency co-treated with Choline deficiency co-treated with Folic Acid deficiency] results in increased expression of TGFBI mRNA (PMID 20938992)
- [Methionine deficiency co-treated with Choline deficiency co-treated with Folic Acid deficiency] results in increased methylation of TGFBR3 gene (PMID 20938992)
- [Methionine deficiency co-treated with Choline deficiency co-treated with Folic Acid deficiency] results in increased expression of TGFBRAP1 mRNA (PMID 20938992)
- [Methionine deficiency co-treated with Choline deficiency co-treated with Folic Acid deficiency] results in decreased methylation of TGIF1 gene (PMID 20938992)
- [Methionine deficiency co-treated with Choline deficiency co-treated with Folic Acid deficiency] results in increased expression of TGIF2 mRNA (PMID 20938992)
- [Methionine deficiency co-treated with Choline deficiency co-treated with Folic Acid deficiency] results in increased methylation of TGIF2 gene (PMID 20938992)
- [Dietary Fats co-treated with Choline deficiency] results in increased expression of TGM2 mRNA (PMID 29246445)
- [Methionine deficiency co-treated with Choline deficiency co-treated with Folic Acid deficiency] results in decreased methylation of THAP1 gene (PMID 20938992)
- [3,4,5,3',4'-pentachlorobiphenyl co-treated with Methionine deficiency co-treated with Choline deficiency] results in increased expression of THBD protein (PMID 28973532)
- [Methionine deficiency co-treated with Choline deficiency co-treated with aroclor 1260] results in increased expression of THBD protein (PMID 28163111)
- [Methionine deficiency co-treated with Choline deficiency co-treated with Folic Acid deficiency] results in increased expression of THBD mRNA (PMID 20938992)
- [Methionine deficiency co-treated with Choline deficiency co-treated with Folic Acid deficiency] results in increased expression of THBS1 mRNA (PMID 20938992)
- [Methionine deficiency co-treated with Choline deficiency co-treated with Folic Acid deficiency] results in increased expression of THBS2 mRNA (PMID 20938992)
- [Methionine deficiency co-treated with Choline deficiency co-treated with Folic Acid deficiency] results in increased expression of THBS3 mRNA (PMID 20938992)
- [Methionine deficiency co-treated with Choline deficiency co-treated with Folic Acid deficiency] results in decreased methylation of THG1L gene (PMID 20938992)
- [Methionine deficiency co-treated with Choline deficiency co-treated with Folic Acid deficiency] results in decreased methylation of THNSL1 gene (PMID 20938992)
- [Methionine deficiency co-treated with Choline deficiency co-treated with Folic Acid deficiency] results in increased methylation of THRAP3 gene (PMID 20938992)
- [Methionine deficiency co-treated with Choline deficiency co-treated with Folic Acid deficiency] results in decreased expression of THRB mRNA (PMID 20938992)
- [Choline deficiency co-treated with Folic Acid deficiency co-treated with Methionine deficiency] results in decreased expression of THRSP mRNA (PMID 29127188)
- [Methionine deficiency co-treated with Choline deficiency co-treated with Folic Acid deficiency] results in decreased expression of THSD1 mRNA (PMID 20938992)
- [Methionine deficiency co-treated with Choline deficiency co-treated with Folic Acid deficiency] results in increased expression of THSD4 mRNA (PMID 20938992)
- [Methionine deficiency co-treated with Choline deficiency co-treated with Folic Acid deficiency] results in decreased expression of THTPA mRNA (PMID 20938992)
- [Methionine deficiency co-treated with Choline deficiency co-treated with Folic Acid deficiency] results in increased methylation of TIAL1 gene (PMID 20938992)
- [Methionine deficiency co-treated with Choline deficiency co-treated with Folic Acid deficiency] results in decreased expression of TIGD5 mRNA (PMID 20938992)
- [Methionine deficiency co-treated with Choline deficiency co-treated with Folic Acid deficiency] results in increased methylation of and results in decreased expression of TIGD5 (PMID 20938992)
- [Methionine deficiency co-treated with Choline deficiency co-treated with Folic Acid deficiency] results in increased methylation of TIGD5 gene (PMID 20938992)
- [Methionine deficiency co-treated with Choline deficiency co-treated with Folic Acid deficiency] results in increased methylation of TIMELESS gene (PMID 20938992)
- [Methionine deficiency co-treated with Choline deficiency co-treated with Folic Acid deficiency] results in increased methylation of TIMM8A1 gene (PMID 20938992)
- [Methionine deficiency co-treated with Choline deficiency co-treated with Folic Acid deficiency] results in decreased expression of TIMM9 mRNA (PMID 20938992)
- [3,4,5,3',4'-pentachlorobiphenyl co-treated with Methionine deficiency co-treated with Choline deficiency] results in increased expression of TIMP1 mRNA (PMID 28973532)
- 3,4,5,3',4'-pentachlorobiphenyl promotes the reaction [[Methionine deficiency co-treated with Choline deficiency] results in increased expression of TIMP1 mRNA] (PMID 28163111)
- 5-(3-methoxy-5-(4-methoxystyryl)phenoxy)-2,2-dimethylpentanoic acid analog inhibits the reaction [[Methionine deficiency co-treated with Choline deficiency] results in increased expression of TIMP1 mRNA] (PMID 30745416)
- 5-(3-methoxy-5-(4-methoxystyryl)phenoxy)-2,2-dimethylpentanoic acid analog inhibits the reaction [[Methionine deficiency co-treated with Choline deficiency] results in increased expression of TIMP1 protein] (PMID 30745416)
- alisol A 24-acetate inhibits the reaction [[Choline deficiency co-treated with Methionine deficiency] results in increased expression of TIMP1 mRNA] (PMID 29883724)
- alisol A 24-acetate inhibits the reaction [[Methionine deficiency co-treated with Choline deficiency] results in increased expression of TIMP1 mRNA] (PMID 27773935)
- Bezafibrate inhibits the reaction [[Choline deficiency co-treated with Methionine deficiency] results in increased expression of TIMP1 mRNA] (PMID 18513333)
- Chenodeoxycholic Acid affects the reaction [alisol A 24-acetate inhibits the reaction [[Choline deficiency co-treated with Methionine deficiency] results in increased expression of TIMP1 mRNA]] (PMID 29883724)
- Chenodeoxycholic Acid inhibits the reaction [[Methionine deficiency co-treated with Choline deficiency] results in increased expression of TIMP1 mRNA] (PMID 27773935)
- [Choline deficiency co-treated with Folic Acid deficiency] results in increased expression of TIMP1 mRNA (PMID 23439872)
- [Choline deficiency co-treated with Methionine deficiency] results in increased expression of TIMP1 mRNA (PMID 18513333, 29883724)
- [Dietary Fats co-treated with Choline deficiency] results in increased expression of TIMP1 protein (PMID 29246445)
- Fenofibrate inhibits the reaction [[Methionine deficiency co-treated with Choline deficiency] results in increased expression of TIMP1 mRNA] (PMID 19593819)
- [Methionine deficiency co-treated with Choline deficiency co-treated with aroclor 1260] results in increased expression of TIMP1 mRNA (PMID 28163111)
- [Methionine deficiency co-treated with Choline deficiency co-treated with Dietary Fats] results in increased expression of TIMP1 mRNA (PMID 31678261)
- [Methionine deficiency co-treated with Choline deficiency co-treated with Folic Acid deficiency] results in increased expression of TIMP1 mRNA (PMID 20938992)
- [Methionine deficiency co-treated with Choline deficiency] results in increased expression of TIMP1 mRNA (PMID 19593819, 20697377, 22915297)
- [Methionine deficiency co-treated with Choline deficiency] results in increased expression of TIMP1 protein (PMID 30745416, 39500482)
- pirinixic acid inhibits the reaction [[Methionine deficiency co-treated with Choline deficiency] results in increased expression of TIMP1 mRNA] (PMID 19593819)
- Quercetin inhibits the reaction [[Methionine deficiency co-treated with Choline deficiency] results in increased expression of TIMP1 mRNA] (PMID 22915297)
- Smoke affects the reaction [[Methionine deficiency co-treated with Choline deficiency co-treated with Dietary Fats] results in increased expression of TIMP1 mRNA] (PMID 31678261)
- Ursolic Acid inhibits the reaction [[Methionine deficiency co-treated with Choline deficiency] results in increased expression of TIMP1 mRNA] (PMID 39500482)
- Ursolic Acid inhibits the reaction [[Methionine deficiency co-treated with Choline deficiency] results in increased expression of TIMP1 protein] (PMID 39500482)
- Bezafibrate inhibits the reaction [[Choline deficiency co-treated with Methionine deficiency] results in increased expression of TIMP2 mRNA] (PMID 18513333)
- [Choline deficiency co-treated with Methionine deficiency] results in increased expression of TIMP2 mRNA (PMID 18513333)
- [Dietary Fats co-treated with Choline deficiency] results in increased expression of TIMP2 protein (PMID 29246445)
- [Methionine deficiency co-treated with Choline deficiency co-treated with Folic Acid deficiency] results in increased expression of TIMP2 mRNA (PMID 20938992)
- [Methionine deficiency co-treated with Choline deficiency] results in increased expression of TIMP2 mRNA (PMID 39500482)
- [Methionine deficiency co-treated with Choline deficiency co-treated with Folic Acid deficiency] results in decreased methylation of TIPIN gene (PMID 20938992)
- [Methionine deficiency co-treated with Choline deficiency co-treated with Folic Acid deficiency] results in decreased methylation of TIRAP gene (PMID 20938992)
- [Methionine deficiency co-treated with Choline deficiency co-treated with Dietary Fats] promotes the reaction [cyanoginosin LR results in decreased expression of TJP1 protein] (PMID 34416350)
- [Methionine deficiency co-treated with Choline deficiency co-treated with Folic Acid deficiency] results in decreased methylation of and results in increased expression of TKT (PMID 20938992)
- [Methionine deficiency co-treated with Choline deficiency co-treated with Folic Acid deficiency] results in decreased methylation of TKT gene (PMID 20938992)
- [Methionine deficiency co-treated with Choline deficiency co-treated with Folic Acid deficiency] results in increased expression of TKT mRNA (PMID 20938992)
- [Methionine deficiency co-treated with Choline deficiency co-treated with Folic Acid deficiency] results in decreased methylation of TLCD4 gene (PMID 20938992)
- [Methionine deficiency co-treated with Choline deficiency co-treated with Folic Acid deficiency] results in increased methylation of TLE1 gene (PMID 20938992)
- [Methionine deficiency co-treated with Choline deficiency co-treated with Folic Acid deficiency] results in increased methylation of TLN1 gene (PMID 20938992)
- [Methionine deficiency co-treated with Choline deficiency co-treated with Folic Acid deficiency] results in increased expression of TLNRD1 mRNA (PMID 20938992)
- [Methionine deficiency co-treated with Choline deficiency co-treated with Folic Acid deficiency] results in increased methylation of TLNRD1 gene (PMID 20938992)
- [Methionine deficiency co-treated with Choline deficiency co-treated with Folic Acid deficiency] results in increased expression of TLR1 mRNA (PMID 20938992)
- [Dietary Fats co-treated with Choline deficiency] results in increased expression of TLR13 mRNA (PMID 29246445)
- [Methionine deficiency co-treated with Choline deficiency co-treated with Folic Acid deficiency] results in increased expression of TLR4 mRNA (PMID 20938992)
- [Methionine deficiency co-treated with Choline deficiency] results in increased expression of TLR4 protein (PMID 22915297)
- Quercetin inhibits the reaction [[Methionine deficiency co-treated with Choline deficiency] results in increased expression of TLR4 protein] (PMID 22915297)
- [Methionine deficiency co-treated with Choline deficiency co-treated with Folic Acid deficiency] results in increased expression of TLR6 mRNA (PMID 20938992)
- [Methionine deficiency co-treated with Choline deficiency co-treated with Folic Acid deficiency] results in increased expression of TLR7 mRNA (PMID 20938992)
- [Methionine deficiency co-treated with Choline deficiency co-treated with Folic Acid deficiency] results in increased methylation of TLX1 gene (PMID 20938992)
- [Methionine deficiency co-treated with Choline deficiency co-treated with Folic Acid deficiency] results in decreased methylation of TLX2 gene (PMID 20938992)
- [Methionine deficiency co-treated with Choline deficiency co-treated with Folic Acid deficiency] results in decreased methylation of TM2D1 gene (PMID 20938992)
- [Methionine deficiency co-treated with Choline deficiency co-treated with Folic Acid deficiency] results in increased expression of TM4SF4 mRNA (PMID 20938992)
- [Methionine deficiency co-treated with Choline deficiency co-treated with Folic Acid deficiency] results in decreased methylation of and results in increased expression of TM6SF1 (PMID 20938992)
- [Methionine deficiency co-treated with Choline deficiency co-treated with Folic Acid deficiency] results in decreased methylation of TM6SF1 gene (PMID 20938992)
- [Methionine deficiency co-treated with Choline deficiency co-treated with Folic Acid deficiency] results in increased expression of TM6SF1 mRNA (PMID 20938992)
- [Methionine deficiency co-treated with Choline deficiency co-treated with Folic Acid deficiency] results in increased methylation of TMBIM6 gene (PMID 20938992)
- [Methionine deficiency co-treated with Choline deficiency co-treated with Folic Acid deficiency] results in increased expression of TMC4 mRNA (PMID 20938992)
- [Methionine deficiency co-treated with Choline deficiency co-treated with Folic Acid deficiency] results in increased expression of TMC5 mRNA (PMID 20938992)
- [Methionine deficiency co-treated with Choline deficiency co-treated with Folic Acid deficiency] results in increased expression of TMEM100 mRNA (PMID 20938992)
- [Methionine deficiency co-treated with Choline deficiency co-treated with Folic Acid deficiency] results in decreased methylation of TMEM106C gene (PMID 20938992)
- [Methionine deficiency co-treated with Choline deficiency co-treated with Folic Acid deficiency] results in decreased methylation of TMEM107 gene (PMID 20938992)
- [Methionine deficiency co-treated with Choline deficiency co-treated with Folic Acid deficiency] results in increased methylation of TMEM11 gene (PMID 20938992)
- [Methionine deficiency co-treated with Choline deficiency co-treated with Folic Acid deficiency] results in decreased methylation of TMEM115 gene (PMID 20938992)
- [Methionine deficiency co-treated with Choline deficiency co-treated with Folic Acid deficiency] results in increased expression of TMEM119 mRNA (PMID 20938992)
- [Methionine deficiency co-treated with Choline deficiency co-treated with Folic Acid deficiency] results in increased methylation of TMEM121B gene (PMID 20938992)
- [Methionine deficiency co-treated with Choline deficiency co-treated with Folic Acid deficiency] results in decreased methylation of TMEM123 gene (PMID 20938992)
- [Methionine deficiency co-treated with Choline deficiency co-treated with Folic Acid deficiency] results in increased methylation of TMEM127 gene (PMID 20938992)
- [Methionine deficiency co-treated with Choline deficiency co-treated with Folic Acid deficiency] results in increased expression of TMEM130 mRNA (PMID 20938992)
- [Methionine deficiency co-treated with Choline deficiency co-treated with Folic Acid deficiency] results in increased expression of TMEM132A mRNA (PMID 20938992)
- [Methionine deficiency co-treated with Choline deficiency co-treated with Folic Acid deficiency] results in increased methylation of TMEM134 gene (PMID 20938992)
- [Methionine deficiency co-treated with Choline deficiency co-treated with Folic Acid deficiency] results in decreased methylation of TMEM150A gene (PMID 20938992)
